S9: Prolyl oligopeptidase
Organism: Homo sapiens
Source: scConnect, family

Members (7):
- APEH, DPP4, DPP8, DPP9, FAP, PREP, PREPL